MNXR131550: 2,3-epoxybenzoyl-CoA dihydrolase

Reaction: 5 H(+) + (3Z)-6-oxohex-3-enoyl-CoA + formate = 2,3-dihydroxy-2,3-dihydrobenzoyl-CoA + H2O
Mass and charge balanced.
Compounds:
- H(+) (MNXM1; mnx:PROTON), H, charge 1, SMILES [H+]
- (3Z)-6-oxohex-3-enoyl-CoA (MNXM2507; chebi:58787), C27H38N7O18P3S, charge -4, SMILES CC(C)(COP(=O)([O-])OP(=O)([O-])OC[C@H]1O[C@@H](N2C=NC3=C2N=CN=C3N)[C@H](O)[C@@H]1OP(=O)([O-])[O-])[C@@H](O)C(=O)NCCC(=O)NCCSC(=O)C/C=C\CC=O
- formate (MNXM39; chebi:15740), CHO2, charge -1, SMILES [H]C(=O)[O-]
- 2,3-dihydroxy-2,3-dihydrobenzoyl-CoA (MNXM730921; chebi:49178), C28H42N7O19P3S, charge 0, SMILES CC(C)(COP(=O)(O)OP(=O)(O)OC[C@H]1O[C@@H](N2C=NC3=C2N=CN=C3N)[C@H](O)[C@@H]1OP(=O)(O)O)[C@@H](O)C(=O)NCCC(=O)NCCSC(=O)C1=CC=CC(O)C1O
- H2O (WATER; mnx:WATER), H2O, charge 0, SMILES [H]O[H]
EC numbers: 4.1.2.44 (2,3-epoxybenzoyl-CoA dihydrolase)

The same reaction in each source database:
- SABIO-RK 12865: H2O + 2,3-Dihydro-2,3-dihydroxybenzoyl-CoA = Formate + 3,4-Dehydroadipyl-CoA semialdehyde
